Pathway figure: Biosynthesis of validamycin A (1) in S
Paper: Nonglycosidic C–O bond formation catalyzed by a bifunctional pseudoglycosyltransferase ValL. Ziyue Guo, et al. Synth Syst Biotechnol. 2025 Sep;10(3). PMC12041759, F1

Caption: Biosynthesis of validamycin A (1) in S. hygroscopicus var. jinggangensis TL01. a, Validamycin A (1) biosynthetic gene cluster from S. hygroscopicus var. jinggangensis TL01. b, Proposed validamycin A (1) biosynthetic pathway. Enzymes highlighted with black ovals are those discussed in detail in the Results section. Question marks indicate steps in the pathway where the responsible enzyme has not been definitively identified
